Canonical and non-canonical function of CD55
CD55 in cancer: Complementing functions in a non-canonical manner. Rashmi Bharti, et al. Cancer Lett. ;551:215935-215935. PMC11019835, F1

(A) CD55 structure and its role in complement mediated pathway. (B) Non-complement role of CD55 signaling in cancer. CD55 can signal from outside in leading to activation of diverse oncogenic signaling pathways. Growth factors, cytokines, and prostaglandins augment or activate CD55 signaling. As a ligand for CD97, an epidermal growth factor seven-span transmembrane (EGF-7TM) receptor, CD55 can trigger intracellular signaling via Janus kinase/signal transducer and activator of transcription (JAK/STAT3) and GSK3β. These pathways can activate cascades that drive oncogenesis via Myc, resistance to chemotherapy via BRCA1 and MLH1, and CSC self-renewal via SOX2, OCT4, and NANOG.

Possible Homo sapiens genes, matched automatically to the figure's text: EGF, CD55, C2, C3, LCK, GSK3B, STAT3, CTNNB1, C5, C6, C9, C7, NANOG, BRCA1, SOX2, MLH1, MMP2, MYC, MMP9
